Curated chemical-gene interactions, Comparative Toxicogenomics Database
Organism: Mus musculus

The compound affects the localization of protein:
- Gpr35 (PMID 22967846)

Interactions in context:
- the compound binds to and results in increased activity of GPR35 protein (PMID 22967846)

Compound: zaprinast (MeSH C011145)
